After ischemic stroke, the microbiota-gut-brain axis (MGBA) establishes bidirectional communication through neural, immune, and metabolic pathways
The regulation of neuroinflammatory response after stroke by intestinal flora microorganisms. Wanying Xie, et al. Front Cell Infect Microbiol. 2025;15(NA). PMC12230021, F1

After ischemic stroke, the microbiota-gut-brain axis (MGBA) establishes bidirectional communication through neural, immune, and metabolic pathways. In the neural pathway, cerebral ischemia activates the hypothalamic-pituitary-adrenal (HPA) axis and the vagus nerve, leading to intestinal barrier disruption and dysbiosis. Conversely, the gut microbiota influences brain function recovery through enteric nerve and vagus nerve signaling. Regarding the immune pathway, brain injury triggers systemic inflammation, with gut immune cells, such as T cells, migrating to the brain and exacerbating neuroinflammation. Meanwhile, metabolites produced by the gut microbiota aggravate brain damage by activating microglia. Short-chain fatty acids (SCFAs) produced by the gut microbiota exert neuroprotective effects by crossing the blood-brain barrier; however, harmful metabolites promote stroke progression. Figure generated by Figdraw.(be found in 3.2 MGBA)

Text mining of the figure suggests these Homo sapiens genes: BAS
